Silicon Dioxide (part 2 of 4)
Homo sapiens, Comparative Toxicogenomics Database, MeSH D012822

- H2AX, H2BC10, H2BC11, H2BC21, H2BC4, H2BC5, H2BC6, H2BC7, H2BC8, H2BC9, H3-3B, H3C10, H3C3, H4C8, HAUS7, HCP5, HERC5, HIVEP2, HLA-DQB1, HLA-F, HMGA2, HMGCS1, HMMR, HRH1, HS3ST1, HS3ST2, HSD11B1, HSP90AA1, HSPA12A, HSPA1L, HSPA2, HSPA4, HSPB8, HSPH1, HTATIP2, IDS, IFIT3, IGFBP3, IL13RA2, IL16, IL2RG, IL32, IL36RN, IL6R, INA, INSIG1, IP6K2, IRF1, IRF9, IRS2, ITGB5, ITPKB, ITPKC, ITPR1, IVL, JMJD6, KHDRBS1, KIAA0040, KLF10, KLF6, KMO, KPNA1, KPNA2, KRT23, KRT33B, KRT34, KRT75, KRT9, LAMC2, LARS2, LBH, LCAT, LDLR, LHFPL6, LIPG, LPCAT3, LRRC8E, LUC7L, LY96, LYN, MAFF, MAMLD1, MAP2K3, MARCHF3, MARCKSL1, MAST4, MBD2, MCTP1, MFAP5, MFNG, MICB, MMP10, MMRN2, MRNIP, NAALAD2, NAV3, NBEA, NDRG2, NDRG4, NEDD4L, NEDD9, NEU1, NF1, NFKB2, NFKBIA, NFKBIE, NME7, NMT1, NMT2, NQO1, NR0B1, NR3C2, NRCAM, NRDE2, NRG1, NRIP3, NSFL1C, NUP160, NUSAP1, OGDH, OGFR, OLAH, OTUB2, OVOL1, OXTR, PAPOLG, PAQR4, PARP12, PCDH7, PCOLCE2, PDE4B, PDE4DIP, PHF24, PHLPP1, PLA2G15, PLAU, PLEKHO2, PLIN3, PLK2, PLPP3, PMAIP1, PML, PNP, POU2F1, PPFIA4, PPIF, PPM1F, PPM1H, PPP1R10, PPP1R15A (PMID 25351596)
- PPP2R1B, PPP2R3A, PRC1, PRDM1, PRDM2, PRSS22, PSG1, PSG3, PSG4, PSG5, PSG6, PSG7, PSG9, PSMB9, PSMD11, PSMD9, PSME4, PSORS1C1, PSPC1, PTAFR, PTGER4, PTPRR, PTX3, RAB2A, RAB3B, RASSF1, RASSF9, RBBP6, RBM19, RBM25, RELB, RGS12, RGS17, RGS20, RIMS3, RIPOR1, RLF, RNASEL, RND1, RNF6, RPL15, RRAD, RSRC2, RUBCN, RUSC2, SAMD4A, SASH1, SCG5, SDF2, SDF2L1, SEC23IP, SELPLG, SERPINB9, SERPING1, SHANK2, SIRT1, SLC12A7, SLC16A2, SLC19A2, SLC2A3, SLC46A3, SLC5A1, SLC6A6, SLCO4A1, SLCO5A1, SMCO4, SOCS1, SORBS1, SOX4, SP2, SPRR2B, SPRR2C, SQSTM1, SRCAP, SRSF11, ST3GAL6, ST6GALNAC5, STARD13, STAT5A, STEAP1B, STEAP4, STIP1, STX1A, STX3, STYK1, SYNRG, TACSTD2, TAF5, TAP1, TBX3, TDRD7, TENT5A, TESMIN, TFAP2C, TFPI2, TFRC, TGM2, TICAM1, TIMM17A, TK1, TLR1, TLR2, TM4SF1, TMEM156, TMPRSS11E, TNFAIP2, TNFAIP6, TNFRSF9, TNFSF9, TNS3, TOP2A, TOR1AIP1, TP53BP2, TPP1, TRAF3IP3, TREM1, TRIM16, TRIM21, TRIM36, TRIM5, TSC22D2, TUBA1A, TUBA3C, TUBA4A, TUBA4B, TUBB2A, TUBB4B, TUBB3, TXNRD1, TYMP, UAP1L1, UBB, UBBP2, UBE2L3, UGCG, UTP3, VCP, VGLL1, VWA5A, WDR33, WWTR1, XDH, ZBED2, ZBTB40, ZBTB43, ZC3H12A, ZC3HAV1, ZCCHC24, ZFPM2, ZFYVE26 (PMID 25351596)
- ZNF134, ZNF136, ZNF143, ZNF165, ZNF207, ZNF212, ZNF267, ZNF335, ZNF35, ZNF586, ZNF7, ZNF710, ZNF764, ZNF93 (PMID 25351596)
- ABCD1, ACP7, CRYBG2, ANK3, ANKRD11, APOBEC3C, BTBD3-AS1, CATSPERH, CDK18, CNTFR-AS1, CRABP2, DDX11, DLK1, DPEP1, DPY19L3, E2F4, ECEL1P2, ELMO2, ETNK2, FKTN, GPER1, GPX3, GSTM4, HIC1, IGSF8, ISLR2, KRABD5P1, LIMS2, LINC01193, LINC01201, LINC02125, LINC02243, LINC02688, LRFN3, MFGE8, MIR146A, MIR205HG, MORF4L2-AS1, NFKBID, NOL6, NPHS2, NRG2, OR2A7, PALD1, PCED1A, PDE6B-AS1, PLOD1, PLP2, PNKD, PNMA8B, PRICKLE3, PROSER1, RAI2, RAVER1, RCAN2, RNF212, SEMA5A-AS1, SEMA6A, SERINC2, SF3B4, SH3BP1, SH3TC2, SNORD19B, SPDEF, SSX4B, SUSD4, SUV39H1, SYDE1, ZBTB18, ZDHHC8, ZMYM3, ZNF275, ZNF780A, ZNF827, ZNG1E (PMID 34973136)
- ADAM8, ATF3, BHLHE41, BIRC3, BLNK, BTG2, CABYR, CCDC85B, CD83, CEACAM1, CREB5, CRYAB, CRYM, DDX60, DLX2, DUSP5, EGR1, EGR3, FOSB, FOSL1, G0S2, GEM, HCAR3, HDAC9, HMOX1, HSPA1A, HSPA6, IFI27, IFI44, IFI44L, IFIH1, IFIT1, IL33R, IL24, IL36G, IL6, INHBA, ISG20, KYNU, LIF, MMP1, MX1, MX2, NR1D1, NR4A3, OAS1, OAS2, OAS3, OASL, OSGIN1, PLAUR, RNA28S1, RNF39, RSAD1, RSAD2, SCN3B, SERPINB2, SMTN, SOD2, SOX9, SPHK1, SPRY4, THEMIS2, TMEM40, TNFAIP3, TRAF1, TXNIP (PMID 22300531)
- CCL20, CEBPB, CXCL1, CXCL10, CXCL11, CXCL3, CXCL5, CXCL8, IL1A, IL1B, IL1RN, LTB, TNF, TOLLIP (PMID 19428942)
- BCL2L1, CARD10, CARD14, CFLAR, CTSB, CTSS, GSDMB, NEAT1, NLRP3, TNFRSF11A, TNFSF11, TNFSF14 (PMID 34766707)
- BCL2A1, BMP2, CSF2, CXCL9, EGFR, FOS, ICAM1, JUN, PTGS2, WNT2 (PMID 21540303)
- CAV1, CRISPLD2, EREG, ID1, ID2, ID3, ID4, NOTCH2, THBS1 (PMID 28425640)
- CAT, GSTK1, RIPK1, SOD1 (PMID 32600046)
- DHCR24, GATM, PEBP1, PLA2G4A (PMID 23623845)
- ACTA2, SNAI1, VIM (PMID 37543170)
- BAX, CASP3, TP53 (PMID 22245848)
- EPHX1, MT1A, SEMG1 (PMID 27917503)
- CCL2, CCR2 (PMID 26163174)
- LEF1, MYC (PMID 27095093)
- COL11A1 (PMID 36309172)
- CYCS (PMID 32223187)
- IL13 (PMID 24211531)
- MMP9 (PMID 22931364)
- RIOX2 (PMID 15897898)
- SELE (PMID 32316988)
- TGFB1 (PMID 19337903)

Silicon Dioxide results in decreased expression of mRNA:
- ABCA1, ABCG1, ACAD8, ACSM3, ADCK2, ADGRG1, ADH7, ADSL, AGTPBP1, ALDH3B1, ALDH3B2, ALDH5A1, ALDH6A1, ALDH7A1, AMD1, ANGEL2, ANK3, ANKEF1, ANKMY1, APBB2, APEX1, APOLD1, ARHGAP35, ARHGEF9, ARIH2, ARL2BP, ARTN, ATM, ATP6V0E2, AZIN1, B4GALT1, B4GALT6, BAG1, BBOF1, BCKDHB, BCL11A, BCL11B, BCL2L11, BCL2L13, BICRAL, BMPR1B, BRD3OS, C10orf95, C10orf95-AS1, C11orf71, C1orf54, C22orf46P, C2CD5, C5, C5AR1, C6orf120, C6orf62, CBS, CBX4, CCPG1, CCT6B, CD14, CD36, CDH6, CDK19, CDK5RAP3, CEACAM5, CEBPA, CEBPA-DT, CENPS, CEP57, CEP68, CERS6, CHAC1, CHCHD7, CHST1, CIDEB, CILK1, CLCA4, CLDN8, CLEC2D, CLGN, IFT38, CPE, CPEB3, CPLANE2, CPT1A, CRYBB2P1, CTBS, CTC-338M12.4, CTDSPL, CTH, CYP20A1, CYP24A1, CYP2R1, CYP3A4, CYP4F3, CYREN, CYRIA, DAG1, DCAF11, DCAF17, DCLRE1C, DCUN1D2, DDIT3, DEDD, DENND4A, DEPTOR, DET1, DLEU1, DNAJC16, DRC9, DUS4L, DYNC2H1, DZIP3, EDAR, EDNRA, EEF1AKMT3, EEIG1, EFHC1, EGFL6, ELAC1, ENOSF1, ENTREP1, EPB41L1, EPB41L4A, EPRS1, ERCC8, ERLIN1, ERLIN2, ERMAP, EXOG, EXOSC5, EXTL2, FAM149B1, FAM86B1, FAXDC2, FBXL14, FBXO5, FERMT1, FETUB, FGFR2, FHIT, FHOD3, FOXJ3, FOXN3, FXN, FYB1, FZD10, GALT, GATAD1, GCAT, GCNT3, GK, GLUL (PMID 25351596)
- GNAL, GOLGA1, GOLGA8N, GOSR2, GPD1L, GUF1, H6PD, HESX1, HLCS, HPGD, HSD11B2, HSF2BP, ICE2, ID1, IFNGR1, IFRD1, IL20RA, IMPA2, INO80B, KLHL27, IRAG2, IRAK4, JAG1, JAK2, KANSL2, KCNE2, KCNS1, KCTD15, KLF3, KRCC1, KRT4, LAMA2, LCMT2, LIAS, LIMCH1, LINC00339, LRAT, LRRC8D, LYRM9, MAN1A2, MAP2K5, MAPK10, MAT2A, MCC, MCM7, MCRS1, SAXO6, MID1, MKKS, MMACHC, MOCOS, MPHOSPH9, MPPE1, MRPL20, MTRR, MUS81, MXRA5, MYCL, MYLK, MYO19, MYO5C, N4BP2L1, N4BP2L2, NAV2, NAXD, NBPF10, NDUFB2-AS1, NEBL, NEK1, NFIL3, NHLH2, NIPAL2, NKX3-1, NMRK1, NNT, NONO, NPR3, NPRL3, NRP2, NTNG1, NUDT18, NUDT3, NUP62CL, OGG1, OGT, OLFML2A, P2RY1, P2RY2, PAIP1, PALMD, PAMR1, PARP11, PARP16, PARP8, PBX1, PCID2, PCMTD2, PCSK7, PDE8B, PEG10, PEX1, PGAP2, PGPEP1, PHEX, PHYHIP, PIGC, PIK3R3, PIP5K1B, PKD2, PKIG, PLAAT2, PLAC8, PLIN2, PMS2P4, PNPLA4, POFUT1, POGK, POGLUT1, POLR1HASP, PPP1R3C, PRIM1, PRKG2, PRMT2, PRODH, PRR16, PRR3, PRR4, PSAT1, PSPH, PTCD2, PTPN11, PTPN14, PTPN18, PTPN21, PTPN4, PYGB, RAB27A, RAB27B, RAB38, RAD17, RAD50, RBFA, RBM4B, RGS3, RHOBTB2, RIDA, RNF13, RNF170, RNF41, RPH3AL (PMID 25351596)
- RRM2, RWDD2B, RXYLT1, SCAND2P, SEC31A, SEPTIN10, SEPTIN2, SERPINB13, SETD4, SFRP1, SH3BP2, SIKE1, SKIC3, SKIL, SLC15A2, SLC16A5, SLC1A4, SLC24A1, SLC25A36, SLC25A40, SLC29A2, SLC35A3, SLC38A10, SLC4A2, SLC68A1, SLC6A15, SLC6A9, SLC7A1, SLC9D1, SNHG17, SNX13, SNX24, SNX5, SOX12, SP1, SP100, SPTBN1, SRD5A1, SRD5A3, SSBP2, SSX2IP, ST6GAL1, STAG3L1, STAG3L4, STRA6, SUOX, SYBU, SYNE3, TADA2A, TANC2, TBC1D5, TBL1X, TCF25, TCP11L1, TENM4, TFCP2L1, THBD, THBS3, THOC5, TIMP3, TK2, TKFC, TMCO6, TMEM147-AS1, TMEM260, TMOD1, TNFRSF10B, TNFRSF21, TNFSF13, TOGARAM1, TP53, TP63, TRAK2, TRIM2, TSC22D3, TTC12, TTC13, TTC17, TTLL1, TTPAL, TUBG2, UBE2D4, UBE3B, UBXN8, UCP2, ULK2, UNC5B, URI1, UROS, VAV3, VCAN, VEGFA, VIPR1, VSNL1, WASF3, WDR19, WDR5B, WDR77, WNT5A, WSB1, WWOX, XIAP, XK, YEATS4, ZCCHC14, ZCWPW1, ZNF112, ZFYVE9, ZKSCAN7, ZNF117, ZBTB35, ZNF132, ZNF141, ZNF174, ZNF204P, ZNF213-AS1, ZNF334, ZNF33B, ZNF37BP, ZNF423, ZNF500, ZNF623, ZNF770, ZNF783, ZSCAN12, ZSCAN32, ZWILCH (PMID 25351596)
- ABCB9, ABHD1, ADGRG2, ANKRD26P3, ANKRD63, APOA1, ARHGAP25, ARHGEF35, ASNSP1, BEND7, BRCC3, BTNL10P, C20orf181, C2CD2, CCDC150, CCDC177, CCDC181, CCDC33, CD86, CDK11A, CECR2, CERS6-AS1, CHD6, CHRD, CHST12, CLCN1, COMMD9, COQ5, CSGALNACT1, CYB5R4, CYLC2, DCAF8, DCDC1, DDX59, DNAH7, ERICH4, WASHC2C, FAT2, FOS, GJA3, GUCY2F, H1-1, H4C12, HRCT1, HSP90AA1, HSP90AA2P, HSPB6, IGKV1-5, IL27, KANTR, KCNMA1-AS1, KRT71, KRTAP6-2, LAMC1-AS1, LCN8, LEO1, LINC00571, LINC01443, LINC01556, LINC01564, LINC01719, LINC02245, LINC02703, LINC03020, LMCD1-AS1, LRRC2, LRRC37A6P, MAP4K3-DT, MRTFA-AS1, NALF1-IT1, MT-ND6, NEK2, NKD2, NT5DC4, OBSCN, OR51V1, PATE2, PAX7, PLEKHG7, PLXNC1, PNPLA5, PTCSC2, RALBP1, RASGRF2-AS1, REP15, RERE-AS1, RGS5, RIPPLY3, RTCA-AS1, SAMD13, SCN2A, SENP7, SEPTIN4-AS1, SETD3, SHCBP1, SLC17A4, SLC2A1-DT, SMC1A, SNAR-A3, SNAR-B2, SNAR-D, SNAR-F, SNAR-G2, SNAR-H, SNORA2C, SNORA36A, TACC3, TAF1, TAS1R3, TESMIN, TGFBR2, TMEM221, TRIM34, TRIM41, UNC13D, WAKMAR2, WEE2-AS1, WNK4, YBX1, ZBED1, ZCCHC17, ZFP14, ZNF221, ZNF518A, ZNF549, ZNF764, ZSCAN30 (PMID 34973136)
- CACNA2D3, CARF, CNR1, COL11A1, COL1A1, COL1A2, CYP4B1, DESI2, FBXO9, GAS1, GHR, HEY1, HIF3A, HK2, KCNJ16, LRRC17, MAP2K6, NREP, OLFML3, PCDH9, PPARGC1A, SLC16A7, SLC38A4, SULF1, TGM3, TMT1A (PMID 22300531)
- ACSF2, ARHGEF37, BMP4, BMP6, C2, CDH1, CEBPB, CELF4, CFH, FGA, FGG, LCN2, PLA2G4A, PLEKHH2, RHOV, RNASE4, SELENBP1, SLC2A3, TNFSF15 (PMID 28425640)
- CCL17, CCL19, CCL21, CCL24, CCR6, CCR7, CCR8, CXCL13, CXCR2, IFNA2, IL36RN, IL37, LTA, SPP1, XCR1 (PMID 19428942)
- EP300, ETV5, FOSL1, HDAC6, HNF1A, MMP14, MTF1, PTK2B, SLC8A1, TXNIP (PMID 23623845)
- CDKN1A, EGR1, FMO5, IL1B, PRDX2, TNF, TNFSF10 (PMID 27917503)
- GLO1, HAGH, PON1 (PMID 19679115)
- AXIN2, WNT3A (PMID 27095093)
- SFTPA2, SFTPB (PMID 35689653)
- BCL2 (PMID 22245848)
- MIR30A (PMID 37543170)
- PARP1 (PMID 20123007)
- PINK1 (PMID 36309172)
- TANK (PMID 21540303)

Silicon Dioxide analog affects the secretion of protein:
- ACLY, ACTB, ACTN1, ACTN4, ALDH1A1, ANXA1, ANXA2, APP, ATP5F1A, ATP5F1B, CAND1, CCT2, CCT5, CCT6A, CFL1, CLSTN1, CLTC, CLU, COL18A1, COPG1, COTL1, CSE1L, CTSD, CTSL, EEF1A1, EEF2, EIF4A1, EZR, FASN, FLNA, FLNB, FN1, FSCN1, G6PD, GDI2, GGH, GPC1, H2AC4, H2BC3, H4C1, HBA1, HNRNPA2B1, HNRNPF, HNRNPH1, HSP90AA1, HSP90AB1, HSP90B1, HSPA1A, HSPA4, HSPA5, HSPA8, HSPB1, HSPD1, HSPG2, HSPH1, IPO5, ITIH2, KPNB1, KRT1, KRT10, KRT14, KRT18, KRT2, KRT6A, KRT7, KRT8, KRT9, KYNU, LAMB1, LAMC1, LDHB, LGALS3BP, MDH1, MIF, MSN, MYH9, NME2, NPM1, NQO1, NRCAM, P4HB, PCBP1, PCNA, PFN1, PGD, PLEC, PLS3, PPIA, PROCR, PSAP, PSAT1, PTBP1, RAN, RDX, RPLP0, RPLP0P6, RPS27A, RPSA, SERPINE1, TAGLN2, TCP1, TIMP1, TKT, TPM1, TUBA1B, TUBA4A, TUBB, TUBB3, TUBB4B, UBA1, UGDH, VCAN, VCL, VCP, VIM, VTN, YWHAB, YWHAE, YWHAG, YWHAQ, YWHAZ (PMID 25895662)

Silicon Dioxide analog affects the expression of mRNA:
- ABLIM2, ALDOC, APOL6, AQP1, ART5, AXIN2, C2CD4B, CASP1, CITED2, CNN1, CREBRF, DNAJB9, EPHA4, EPN3, FST, GABARAPL1, HK2, ICA1, KANK4, KCNK1, MLXIP, MXI1, NDRG1, NUPR1, NXPH3, PTPRN2, REPS2, RGS9, RNU12, SCG5, SET, SGK2, SMIM22, TFPI, TP53INP2, TTR, ULBP2, WIPI1 (PMID 25895662)
- ALDH1L2, ARL11, BSPRY, BUB1B, C7, CFHR4, CPM, ECRG4, FABP4, FAM110B, FAM111B, FAM167A, FBXW10, GJA8, H3C2, HAND2-AS1, HAPLN1, KCTD4, LDLR, LIPH, MCTP2, NECAB1, PDK4, PRKCB, PRKG1, RUBCNL, SNX31, STOX2, SUCNR1, TBX2, TRBV27, TUBB2B, TXNIP, UBQLNL, UNC13A, ZNF556 (PMID 23806026)

Silicon Dioxide results in decreased methylation of gene:
- ADAMTS9, AKT1S1, ANAPC1, BCL2L1, BCL2L11, TSLIG2, CAD, CANT1, CCND1, CDH22, CNP, EFHD1, GLE1, HIC1, IFT140, IQGAP2, ISLR2, IVD, KLC2, MANBAL, MUL1, MYCN, NBEAL2, NFKBID, NOTCH3, NUAK2, PARP3, PAX8, PIGS, PRMT7, RAB1B, RASGRP2, RFNG, RNF40, RTBDN, RUSF1, SCNN1A, SCUBE1, SDF4, SEMA6A, SNAPC5, SPSB3, SUGP1, SUV39H1, SYDE1, TRAF2, TRIB1, TSPAN9, ZC3H12A (PMID 34973136)

Silicon Dioxide results in increased expression of protein:
- ALB, ARMCX1, CCT5, CSTF1, FSCN1, HNRNPK, HSPD1, HTRA2, KRT7, PDHB, RBM4, TPI1 (PMID 27917503)
- CASP1, IL1B, NLRP3, TNF (PMID 33012733)
- ACTA2, FN1, ZEB1 (PMID 29113749)
- CCL2, CCR2, ZC3H12A (PMID 26163174)
- CD69, CXCL8, IL6 (PMID 15790520)
- F3, PECAM1, VWF (PMID 29658397)
- BAX, TP53 (PMID 20060462)
- BCL2, COL1A1 (PMID 39855310)
- BECN1, PIK3C3 (PMID 32061152)
- CASP3 (PMID 21723938)
- CASP9 (PMID 21766316)
- CDKN1A (PMID 35288261)
- CLDN1 (PMID 25351596)
- COL1A2 (PMID 36309172)
- HMOX1 (PMID 19602432)
- IL18 (PMID 34766707)
- LGALS3 (PMID 36223831)
- NFE2L2 (PMID 22985735)
- NQO1 (PMID 32097614)
- PTGS2 (PMID 19580863)
- SNAI1 (PMID 37543170)
- TGFB1 (PMID 19337903)
- VIM (PMID 25733726)

Silicon Dioxide results in increased methylation of gene:
- CCNE2, CDKN2B-AS1, CNTLN, CPEB3, CYB5R4, DYNLT3, FOS, HSPB6, INPP4B, KIF14, KLHL33, LHX1, LHX2, LRRC2, MBTD1, MYO5A, NDUFAF2, NR2F1, OBSCN, OSBPL8, PAX7, PDK4, PHF6, SMARCA5, SRSF11, THOC2, TOPORS, USP15, ZNF518A, ZSCAN30 (PMID 34973136)

Silicon Dioxide results in decreased expression of protein:
- CCND1, FOXJ1, KRT14, KRT5, MKI67, PCNA, SCGB1A1, SOX2, TJP1, TP53 (PMID 35288261)
- ANXA7, AUH, GLRX3, HNRNPAB, HSPA2, JARID2, KRT18 (PMID 27917503)
- KEAP1, SMAD7 (PMID 32097614)
- SFTPA1, SFTPB (PMID 35689653)
- BCL2 (PMID 21723938)
- CDH1 (PMID 25733726)
- PARP1 (PMID 22265868)
- PINK1 (PMID 36309172)
- PON1 (PMID 19679115)
- SQSTM1 (PMID 32061152)
- SULF1 (PMID 29673857)
- WNT5A (PMID 27095093)

Silicon Dioxide results in decreased methylation of promoter:
- AGBL5, AKT1, CCND1, CNP, ELMO2, GDNF, GGA1, GLE1, KCNIP3, MAFB, MANBAL, MYCN, NUAK2, OAF, RAB1B, RASGRP2, RNF187, SELENOI, SOX9, SPTBN1, SRM, STARD10, TFG, TMEM52, ZNF628 (PMID 34973136)

Silicon Dioxide analog results in increased secretion of protein:
- AKR1B1, AKR1B10, AKR1C2, AKR1C3, ALDOA, ENO1, GAPDH, GPI, GSR, GSTP1, LDHA, PDIA6, PGAM1, PGK1, PKM, PRDX1, PRDX6, TPI1, TXNRD1 (PMID 25895662)
- CXCL8, IL6, TGFA (PMID 24844442)

Silicon Dioxide results in increased methylation of promoter:
- ADGRG2, ANKRD12, BEX1, CNTLN, DDX59, DMTF1, EHBP1, HOXA5, IRAK3, MYO5A, SLC2A13, SLIT2, STAG2, SUPT3H, THOC2, USP15, ZDHHC21, ZKSCAN1 (PMID 34973136)
- PARP1 (PMID 22265868)

Silicon Dioxide results in increased phosphorylation of protein:
- AKT1, AKT2, AKT3 (PMID 39855310)
- JAK2, SRC (PMID 29894800)
- MAPK8, MAPK9 (PMID 26163174)
- GSK3B (PMID 36223831)
- JUN (PMID 35689653)
- MAPK1 (PMID 19602432)
- MAPK3 (PMID 23874821)
- RELA (PMID 34653535)
- SMAD3 (PMID 32097614)

Silicon Dioxide results in increased secretion of protein:
- CCL5, CSF3, FGF2, IL13, VEGFA (PMID 22300531)
- CXCL8 (PMID 19428942)
- IL1A (PMID 32316988)
- IL1B (PMID 18403674)
- IL6 (PMID 19580863)
- TGFB1 (PMID 29113749)
- TNF (PMID 32223187)

Silicon Dioxide affects the expression of protein:
- PKM, SEC13, TCP1, TUBA1C, VCP, YWHAE (PMID 27917503)
- BMI1, IL33, KRT18, TP63 (PMID 35288261)

Silicon Dioxide analog results in increased expression of protein:
- BIRC3, MAP1LC3B, PTGS2, ZFP36 (PMID 23806026)
- APP (PMID 24831964)
- IL6 (PMID 24793913)

Silicon Dioxide analog results in decreased secretion of protein:
- AGRN, NUCB1, TGFBI, THBS1 (PMID 25895662)

Silicon Dioxide results in increased activity of protein:
- CASP1 (PMID 25351596)
- CASP3 (PMID 22245848)
- CAT (PMID 22985735)
- GSR (PMID 19699289)

Silicon Dioxide analog results in increased phosphorylation of protein:
- EGFR, MAPK8, RELA (PMID 24844442)
- MAPT (PMID 24831964)

Silicon Dioxide results in increased expression of protein modified form:
- CASP3, PARP1 (PMID 31082419)
- H2AX (PMID 28757444)

Silicon Dioxide results in increased methylation of 3' UTR:
- MXD1, NR2F1, RAET1K (PMID 34973136)

Silicon Dioxide affects the localization of protein:
- CASP1, NLRP3 (PMID 34766707)

Silicon Dioxide results in increased cleavage of protein:
- CASP3 (PMID 32223187)
- PARP1 (PMID 19783790)

Silicon Dioxide affects the expression of mRNA:
- EIF5, SFPQ (PMID 25351596)

Silicon Dioxide affects the methylation of promoter:
- JUN, PTEN (PMID 27621875)

Silicon Dioxide results in decreased secretion of protein:
- CCL2 (PMID 22300531)

Silicon Dioxide results in decreased phosphorylation of protein:
- CTNNB1 (PMID 36223831)

Silicon Dioxide results in decreased activity of protein:
- GLO1 (PMID 19679115)

Silicon Dioxide analog results in decreased phosphorylation of protein:
- GSK3B (PMID 24831964)

Silicon Dioxide binds to protein:
- MARCO (PMID 18836211)

Silicon Dioxide analog results in decreased expression of protein:
- MME (PMID 24831964)

Silicon Dioxide analog results in increased degradation of protein:
- NFKBIA (PMID 24844442)

Silicon Dioxide results in decreased acetylation of protein:
- TUBA1B (PMID 35288261)

Silicon Dioxide analog results in increased splicing of mRNA:
- XBP1 (PMID 22245057)

Interactions in context:
- Desipramine inhibits the reaction [Silicon Dioxide results in increased expression of ACTA2 protein] (PMID 34969174)
- LGALS3 protein affects the reaction [[Silicon Dioxide results in increased abundance of Silicon] which results in increased expression of ACTA2 protein] (PMID 39353502)
- MIR200C mRNA inhibits the reaction [Silicon Dioxide results in increased expression of ACTA2 protein] (PMID 29113749)
- MIR30A inhibits the reaction [Silicon Dioxide results in increased expression of ACTA2 mRNA] (PMID 37543170)
- MIR30A mRNA inhibits the reaction [Silicon Dioxide results in increased expression of ACTA2 protein] (PMID 37543170)
- N-(1,2,3,5,6,7-hexahydro-S-indacen-4-ylcarbamoyl)-4-(2-hydroxy-2-propanyl)-2-furansulfonamide inhibits the reaction [Silicon Dioxide results in increased expression of ACTA2 protein] (PMID 34969174)
- NFE2L2 protein promotes the reaction [tanshinone inhibits the reaction [Silicon Dioxide results in increased expression of ACTA2 protein]] (PMID 32097614)
- pirfenidone inhibits the reaction [Silicon Dioxide results in increased expression of ACTA2 protein] (PMID 39855310)
- shikonin inhibits the reaction [Silicon Dioxide results in increased expression of ACTA2 protein] (PMID 39855310)
- [Silicon Dioxide results in increased abundance of Silicon] which results in increased expression of ACTA2 protein (PMID 39353502)
- [Silicon Dioxide results in increased secretion of TGFB1 protein] which results in increased expression of ACTA2 protein (PMID 29113749)
- SNAI1 protein affects the reaction [Silicon Dioxide results in increased expression of ACTA2 mRNA] (PMID 37543170)
- SNAI1 protein affects the reaction [Silicon Dioxide results in increased expression of ACTA2 protein] (PMID 37543170)
- [SULF1 mRNA results in increased susceptibility to Silicon Dioxide] which results in increased expression of ACTA2 mRNA (PMID 29673857)
- tanshinone inhibits the reaction [Silicon Dioxide results in increased expression of ACTA2 protein] (PMID 32097614)
- LGALS3 protein affects the reaction [[Silicon Dioxide results in increased abundance of Silicon] which results in increased phosphorylation of AKT1 protein] (PMID 39353502)
- pirfenidone inhibits the reaction [Silicon Dioxide results in increased phosphorylation of AKT1 protein] (PMID 39855310)
- shikonin inhibits the reaction [Silicon Dioxide results in increased phosphorylation of AKT1 protein] (PMID 39855310)
- [Silicon Dioxide results in increased abundance of Silicon] which results in increased phosphorylation of AKT1 protein (PMID 39353502)
- pirfenidone inhibits the reaction [Silicon Dioxide results in increased phosphorylation of AKT2 protein] (PMID 39855310)
- shikonin inhibits the reaction [Silicon Dioxide results in increased phosphorylation of AKT2 protein] (PMID 39855310)
- pirfenidone inhibits the reaction [Silicon Dioxide results in increased phosphorylation of AKT3 protein] (PMID 39855310)
- shikonin inhibits the reaction [Silicon Dioxide results in increased phosphorylation of AKT3 protein] (PMID 39855310)
- Ascorbic Acid inhibits the reaction [Silicon Dioxide results in increased expression of BAX mRNA] (PMID 22245848)
- Ascorbic Acid inhibits the reaction [Silicon Dioxide results in increased expression of BAX protein] (PMID 22245848)
- Silicon Dioxide results in increased expression of and affects the localization of BAX protein (PMID 31082419)
- ABT-737 inhibits the reaction [Silicon Dioxide promotes the reaction [BCL2 protein binds to BECN1 protein]] (PMID 32061152)
- Ascorbic Acid inhibits the reaction [Silicon Dioxide results in decreased expression of BCL2 mRNA] (PMID 22245848)
- Ascorbic Acid inhibits the reaction [Silicon Dioxide results in decreased expression of BCL2 protein] (PMID 22245848)
- pirfenidone inhibits the reaction [Silicon Dioxide results in increased expression of BCL2 protein] (PMID 39855310)
- shikonin inhibits the reaction [Silicon Dioxide results in increased expression of BCL2 protein] (PMID 39855310)
- Silicon Dioxide promotes the reaction [BCL2 protein binds to BECN1 protein] (PMID 32061152)
- 3-methyladenine inhibits the reaction [Silicon Dioxide promotes the reaction [PIK3C3 protein binds to BECN1 protein]] (PMID 32061152)
- Silicon Dioxide promotes the reaction [PIK3C3 protein binds to BECN1 protein] (PMID 32061152)
- [SULF1 mRNA results in increased susceptibility to Silicon Dioxide] which results in increased expression of BIRC3 mRNA (PMID 29673857)
- BMI1 protein affects the reaction [Silicon Dioxide affects the expression of IL33 protein] (PMID 35288261)
- BMI1 protein affects the reaction [Silicon Dioxide affects the expression of KRT18 protein] (PMID 35288261)
- [BMI1 protein co-treated with Silicon Dioxide] results in decreased expression of CCND1 protein (PMID 35288261)
- [BMI1 protein co-treated with Silicon Dioxide] results in decreased expression of CDKN1A protein (PMID 35288261)
- [BMI1 protein co-treated with Silicon Dioxide] results in increased expression of TP53 protein (PMID 35288261)
- BMI1 protein inhibits the reaction [Silicon Dioxide results in decreased acetylation of TUBA1B protein] (PMID 35288261)
- BMI1 protein inhibits the reaction [Silicon Dioxide results in decreased expression of CCND1 protein] (PMID 35288261)
- BMI1 protein inhibits the reaction [Silicon Dioxide results in decreased expression of FOXJ1 protein] (PMID 35288261)
- BMI1 protein inhibits the reaction [Silicon Dioxide results in decreased expression of PCNA protein] (PMID 35288261)
- BMI1 protein inhibits the reaction [Silicon Dioxide results in decreased expression of SCGB1A1 protein] (PMID 35288261)
- BMI1 protein inhibits the reaction [Silicon Dioxide results in decreased expression of SOX2 protein] (PMID 35288261)
- BMI1 protein inhibits the reaction [Silicon Dioxide results in decreased expression of TJP1 protein] (PMID 35288261)
- Silicon Dioxide affects the reaction [BMI1 protein affects the expression of TP63 protein] (PMID 35288261)
- BMP7 protein inhibits the reaction [Silicon Dioxide results in decreased expression of CDH1 protein] (PMID 25733726)
- BMP7 protein inhibits the reaction [Silicon Dioxide results in increased expression of VIM protein] (PMID 25733726)
- CASP1 protein affects the reaction [[Lipopolysaccharides co-treated with Silicon Dioxide] results in increased cleavage of and results in increased secretion of IL1B protein] (PMID 18604214)
- [Lipopolysaccharides co-treated with Silicon Dioxide] results in increased cleavage of CASP1 protein (PMID 18604214)
- N-(1,2,3,5,6,7-hexahydro-S-indacen-4-ylcarbamoyl)-4-(2-hydroxy-2-propanyl)-2-furansulfonamide inhibits the reaction [Silicon Dioxide results in increased expression of CASP1 protein] (PMID 34969174)
- SCGB1A1 protein inhibits the reaction [Silicon Dioxide results in increased expression of CASP1 protein] (PMID 33012733)
- Ascorbic Acid inhibits the reaction [Silicon Dioxide results in decreased expression of CASP3 mRNA] (PMID 22245848)
- Ascorbic Acid inhibits the reaction [Silicon Dioxide results in increased activity of CASP3 protein] (PMID 22245848)
- fisetin inhibits the reaction [Silicon Dioxide results in increased expression of CASP3 mRNA] (PMID 22931364)
- pifithrin inhibits the reaction [Silicon Dioxide results in increased expression of CASP3 protein modified form] (PMID 31082419)
- SIRT1 protein inhibits the reaction [Silicon Dioxide results in increased expression of CASP3 protein modified form] (PMID 31082419)
- THRA protein affects the reaction [Triiodothyronine inhibits the reaction [Silicon Dioxide results in increased cleavage of CASP3 protein]] (PMID 32223187)
- THRA protein affects the reaction [Triiodothyronine inhibits the reaction [Silicon Dioxide results in increased expression of CASP3 mRNA]] (PMID 32223187)
- Triiodothyronine inhibits the reaction [Silicon Dioxide results in increased cleavage of CASP3 protein] (PMID 32223187)
- Triiodothyronine inhibits the reaction [Silicon Dioxide results in increased expression of CASP3 mRNA] (PMID 32223187)
- CCR2 promotes the reaction [Silicon Dioxide results in increased secretion of CCL2 protein] (PMID 26163174)
- Silicon Dioxide inhibits the reaction [lipopolysaccharide, E coli O55-B5 results in increased secretion of CCL2 protein] (PMID 36416909)
- [SULF1 mRNA results in increased susceptibility to Silicon Dioxide] which results in increased expression of CCND1 mRNA (PMID 29673857)
- 2-(4-morpholinyl)-8-phenyl-4H-1-benzopyran-4-one inhibits the reaction [Silicon Dioxide results in increased expression of CCR2 protein] (PMID 26163174)
- pyrazolanthrone inhibits the reaction [Silicon Dioxide results in increased expression of CCR2 protein] (PMID 26163174)
- RS 102895 inhibits the reaction [Silicon Dioxide results in increased expression of CCR2 protein] (PMID 26163174)
- SB 203580 inhibits the reaction [Silicon Dioxide results in increased expression of CCR2 protein] (PMID 26163174)
- U 0126 inhibits the reaction [Silicon Dioxide results in increased expression of CCR2 protein] (PMID 26163174)
- 1-(5-Isoquinolinesulfonyl)-2-Methylpiperazine inhibits the reaction [Silicon Dioxide results in increased expression of CD69 protein] (PMID 15790520)
- Desipramine inhibits the reaction [Silicon Dioxide results in decreased expression of CDH1 protein] (PMID 34969174)
- MIR200C mRNA inhibits the reaction [Silicon Dioxide results in decreased expression of CDH1 protein] (PMID 29113749)
- MIR30A inhibits the reaction [Silicon Dioxide results in decreased expression of CDH1 protein] (PMID 37543170)
- N-(1,2,3,5,6,7-hexahydro-S-indacen-4-ylcarbamoyl)-4-(2-hydroxy-2-propanyl)-2-furansulfonamide inhibits the reaction [Silicon Dioxide results in decreased expression of CDH1 protein] (PMID 34969174)
- NFE2L2 protein promotes the reaction [tanshinone inhibits the reaction [Silicon Dioxide results in decreased expression of CDH1 protein]] (PMID 32097614)
- [Silicon Dioxide results in increased secretion of TGFB1 protein] which results in decreased expression of CDH1 protein (PMID 29113749)
- SNAI1 protein affects the reaction [Silicon Dioxide results in decreased expression of CDH1 protein] (PMID 37543170)
- tanshinone inhibits the reaction [Silicon Dioxide results in decreased expression of CDH1 protein] (PMID 32097614)
- LGALS3 protein affects the reaction [[Silicon Dioxide results in increased abundance of Silicon] which results in increased expression of CDH2 protein] (PMID 39353502)
- [Silicon Dioxide results in increased abundance of Silicon] which results in increased expression of CDH2 protein (PMID 39353502)
- LGALS3 protein affects the reaction [[Silicon Dioxide results in increased abundance of Silicon] which results in decreased expression of CDH5 protein] (PMID 39353502)
- [Silicon Dioxide results in increased abundance of Silicon] which results in decreased expression of CDH5 protein (PMID 39353502)
- pirfenidone inhibits the reaction [Silicon Dioxide results in increased expression of COL1A1 protein] (PMID 39855310)
- shikonin inhibits the reaction [Silicon Dioxide results in increased expression of COL1A1 protein] (PMID 39855310)
- [SULF1 mRNA results in increased susceptibility to Silicon Dioxide] which results in increased expression of COL1A1 mRNA (PMID 29673857)
